5-Deoxyribose-1-phosphate (cpd16441) in ModelSEED biochemistry

formula C5H9O7P, charge -2, mass 213.0; SMILES C[C@H]1O[C@H](OP(=O)([O-])[O-])[C@H](O)[C@@H]1O; InChIKey XXQFKXPJJNBLSU-TXICZTDVSA-L

Synonyms: 5-Deoxy-alpha-D-ribose-1-phosphate; 5-deoxy-1-O-phosphonato-alpha-D-ribofuranose; 5-deoxy-alpha-D-ribofuranose 1-phosphate; 5-deoxy-alpha-D-ribose 1-phosphate; 5-deoxy-alpha-ribose 1-phosphate

KEGG C16637; MetaCyc CPD-15199; ChEBI 58749

Formed in:
- Phosphate + Doxifluridine <=> 5-FU + 5-Deoxyribose-1-phosphate (rxn11750, EC 2.4.2.4)
- Phosphate + 5'-Deoxyadenosine <=> Adenine + 5-Deoxyribose-1-phosphate (rxn39250)
- Phosphate + 5'-deoxyinosine <=> HYXN + 5-Deoxyribose-1-phosphate (rxn51719)
- ATP + 5'-deoxyribose <=> ADP + H+ + 5-Deoxyribose-1-phosphate (rxn55020)
Consumed in:
- 2 H+ + 5-Deoxyribose-1-phosphate <=> 5-deoxy-D-ribulose 1-phosphate (rxn39251)
- 5-Deoxyribose-1-phosphate <=> 5-deoxy-D-ribulose 1-phosphate (rxn55022)